Type: small molecule
Organism: Homo sapiens

Targets:
1. [this small molecule] up-regulates the quantity of all-trans-retinyl ester (small molecule) as its precursor. PMID 18093970
2. [this small molecule] up-regulates the quantity of retinal (small molecule) as its precursor. PMID 21621639

Regulator: retinol
Identifier: CHEBI:50211